Transport systems of one family in the Transporter Classification Database (Holins).

Putative holin of 107 aas and 1 C-terminal TMS.
Example: Putative holin of Salmonella phage SSU5 [Enterobacterial phage]
Protein: J9Q6E7 - Putative holin - Salmonella phage SSU5 - 1 TMS

Hypothetical protein of 108 aas and 1 C-terminal TMS.
Example: Putative holin of Photorhabdus asymbiotica [γ-Proteobacteria]
Protein: C7BU92 - Putative uncharacterized protein - Photorhabdus asymbiotica subsp. asymbiotica (strain ATCC 43949 / 3105-77) - 1 TMS

Putative holin
Example: Putative holin of Klebsiella sp. MS 92-3 [Enterobacteria]
Protein: F3Q668 - Putative uncharacterized protein - Klebsiella sp. MS 92-3 - 1 TMS

Name of this entry: The Enterobacterial Holin (EBHol) Family (TC 1.E.48).